Pathway figure: Phosphoproteome profiling reveals critical role of JAK-STAT signaling in maintaining chemoresistance in breast cancer
Paper: Phosphoproteome profiling reveals critical role of JAK-STAT signaling in maintaining chemoresistance in breast cancer. Augusto S. Nascimento, et al. Oncotarget. 2017 Dec 29;8(70):114756-114768. PMC5777730, Figure 9
Candidate Mus musculus genes, from OCR of the figure and alias matching: Mmp9, ras, Gsk3b

Caption: Schematic proposed mechanism of JAK-STAT signaling pathway and PKC activation and the relation to the acquisition of resistance to chemotherapeutic agents. The scheme shows elements actively investigated in this study and illustrates the potential to construct metabolic maps from kinome data.
